albicidin biosynthesis, polyketide synthase / nonribosomal peptide synthetase AlbI
KEGG ortholog K28568
Symbol: albI

Functional classification:
- KEGG Orthology (KO) > Brite Hierarchies > Protein families: metabolism > Polyketide biosynthesis proteins
- Polyketide biosynthesis proteins > Polyketide synthase (PKS) > Modular type I PKS > trans-AT PKS > Albicidin synthase, hybrid PKS-NRPS

Cross-references:
- COG: COG1020 COG3321 COG0318 COG0300 COG0236 COG2227

References:
- Royer M et al. Albicidin pathotoxin produced by Xanthomonas albilineans is encoded by three large PKS and NRPS genes present in a gene cluster also containing several  putative modifying, regulatory, and resistance genes. Mol Plant Microbe Interact 17:414-27 (2004) doi:10.1094/MPMI.2004.17.4.414
